Compound: 2,2',3,3',5,5'-Hexachloro-6-biphenylol
KEGG compound C14203

## Properties
* Formula: C12H4Cl6O
* Exact mass: 373.8393
* Mol weight: 376.8776

## Cross-references
* CAS: 74443-64-4
* PubChem: 7847013
* ChEBI: 34196
* NIKKAJI: J2.788.214E
